# Dezaguanine
KEGG drug group DG02879

## Members
D03754  Dezaguanine (USAN/INN)
D03755  Dezaguanine mesylate (USAN)
